PSAPL1 (Homo sapiens): relations recorded in Comparative Toxicogenomics Database
This database curates links between chemicals and genes. Its gene-to-gene pairs are inferred by rule, often only because both genes are linked to the same chemical, so the cited papers may not show a direct effect.

PSAPL1 has its expression controlled by TGFB1 [PMID 30165855].
PSAPL1 is affected by 17beta-estradiol [PMID 19484750, 30165855, 31614463]; Arsenic [PMID 32525701]; Lactic Acid [PMID 30851411]; benzo[a]pyrene [PMID 22316170, 27901495]; ethylparaben [PMID 37690743]; hydroquinone [PMID 31256213]; permethrin [PMID 37047231]; urethane [PMID 28818685].